peonidin and derivatives biosynthesis

Organisms with evidence: Petunia
Source: PlantCyc 17.0

Identifier: PWY-6062
Pathway class: Anthocyanin Biosynthesis
Expected taxonomic range: Viridiplantae
References: PMID 17404064, 16573384

Summary:
Peonidin is an anthocyanidin. Peonidin gives purplish-red hues to flowers such as the peony, from which it takes its name. It is also present in some blue flowers, such as the morning glory. Like most anthocyanidins it is pH sensitive, and changes from red to blue as pH rises. Unlike many anthocyanidins, however, it is stable at higher pH. Fresh fruits such as cranberries, blueberries, plums, grapes, and cherries contain significant amounts of peonidin. Peonidin also exist as peonidin glycosides and acylated peonidin glycosides. Peonidin and its glycosides have been shown to inhibit tumor cell growth and induce apoptosis in vitro [PMID 17404064], [PMID 16573384].

Reaction steps:
1. cyanidin => peonidin (RXN-9791)
   no enzyme is linked to this step in the database
2. peonidin => peonidin 3-O-glucoside (RXN-9792)
   no enzyme is linked to this step in the database
3. peonidin 3-O-glucoside => peonidin 3,5-diglucoside (RXN-9793)
   no enzyme is linked to this step in the database
4. peonidin 3,5-diglucoside => peonidin-3-(p-coumaroyl)-rutinoside-5-glucoside (RXN-9795)
   no enzyme is linked to this step in the database
